Kulyashov2020 - Genome-Scale Metabolic Model for Geobacillus icigianus (BioModels BIOMD0000001091): Xylene degradation
Organism: Geobacillus icigianus
3 reactions and 2 genes.
The model assigns no subsystems; reactions are grouped by the KEGG pathway of their KEGG reaction, so a group may be only a fragment of its pathway.

1. acetaldehyde:NAD+ oxidoreductase (CoA-acetylating), EC 1.2.1.10
   Acetaldehyde + CoA + NAD ⇌ Acetyl-CoA + H+ + NADH  (cytosol)
   Genes: KFX35751.1
   Rhea 23291; KEGG R00228; MetaNetX MNXR95210

2. 2-Hydroxy-6-oxo-7-methylocta-2,4-dienoate acylhydrolase, EC 3.7.1.-
   2-Hydroxy-6-oxo-7-methylocta-2,4-dienoate + H2O ⇌ H+ + Isobutyrate + Oxopent-4-enoate  (cytosol)
   Genes: EP10_11175
   KEGG R05364; MetaNetX MNXR139361

3. R05138, EC 3.7.1.-
   Acetate + H+ + Oxopent-4-enoate ⇌ 2-Hydroxy-6-oxo-hept-2,4-dienoate + H2O  (cytosol)
   Genes: EP10_11175
   KEGG R05138; MetaNetX MNXR100673